# QUIESCENT_CENTER

Organism: Arabidopsis thaliana
Source: PlantGSEA

PO:0020149 quiescent center

Genes (29):
ARF2, TAA1, GLP5, YUC8, PAN, GL22, PI, AKN2, IAA30, GA3OX2, IAA20, MCM2, PHB, RGF1, RPT2a, AT1G16510, SCR, NAP, MGT7, SGP1, ABI4, AGL42, MYB56, WIP4, PIN4,
HB-8, WOX5, LAP2, RVE1

Collection: other
